SynGO synapse annotation of Rnf216
GO-CAM causal activity model. Organism: Rattus norvegicus.
Rationale: * Triad3A/RNF216 is an E3 ubiquitin ligase targeting Arc-an activity-regulated gene product that regulates AMPA receptor endocytosis and synaptic plasticity. *By limiting Arc protein levels induced by synaptic activity, Triad3A regulates Arc-dependent forms of synaptic plasticity. * Clathrin-Localized Triad3A Controls GluA1 AMPAR Endocytosis (Fig 6) * Triad3A Is Required for Activity- Induced Upscaling of Synaptic Strength (Fig 7). Experimental description: Supp info: Hippocampal neurons were isolated from E18 RAT embryos and cultured as previously described (Ehlers, 2000). Homeostatic scaling and baseline mEPSC recordings (Fig 7). Whole-cell voltage clamp recordings were performed on DIV 17-21 hippocampal neurons cultured at high density on poly-D-lysine coated glass coverslips. Species not stated but presumably rat (see above). DHPG-induced synaptic depression (Fig 8). Hippocampal neuronal cultures were prepared from postnatal day 0 pups from C57BL/6 wild type MICE as described previously (Canal et al., 2011)

Annotated activities:
1. activity of Rnf216 [RNAi, cell-based assay, immunodetection assay, patch-clamp recording: PMID 24945773]
   part of: regulation of postsynaptic neurotransmitter receptor internalization (occurs in glutamatergic synapse (part of hippocampal formation)) [PMID 24945773]

Gene products: Rnf216